Inflammation-related pyroptosis, a novel programmed cell death pathway, and its crosstalk with immune therapy in cancer treatment
Inflammation-related pyroptosis, a novel programmed cell death pathway, and its crosstalk with immune therapy in cancer treatment. Sheng-Kai Hsu, et al. Theranostics. 2021;11(18):8813-8835. PMC8419056, F4

Correlation between pyroptosis and the tumor immune microenvironment. (A) Downregulation of perforin and granzyme B and reduced infiltration of NK cells and CTLs were observed in the GSDME-/-cancer cell line microenvironment. (B) Caspase-3-mediated pyroptosis in cancer cells is induced through perforin and granzyme B secreted by CAR-T cells. (C) The administration of NP-GSDMA3 and Phe-BF3 can induce GSMDA3-mediated pyroptosis in cancer cells and contribute to increased infiltration of immune cells, including CD4+ and CD8+ lymphocytes and M1 macrophages, and reduced infiltration of CD4+regulatory T lymphocytes.

Possible Mus musculus genes, matched automatically to the figure's text: Gsdme, Cd4, Gsdma3
